VAX2: pathway-derived functional interactions
Reactome functional interaction network. Organism: Homo sapiens.

VAX2 is acted on by [expression control] CTBP2, SUZ12, TCF12.